MNXR119390: reaction in the MetaNetX namespace

Reaction: 3-hydroxybenzyl alcohol (MNXM2785) + a reduced flavin (MNXM728238) + O2 (MNXM735438) = gentisyl alcohol (MNXM54897) + an oxidized flavin (MNXM729100) + H2O (WATER)
Not balanced or not checked.
EC numbers: 1.14.14

The same reaction in each source database:
- MetaCyc RXN-15473: 3-hydroxybenzyl alcohol + a reduced [NADPH-hemoprotein reductase] + dioxygen => gentisyl alcohol + an oxidized [NADPH-hemoprotein reductase] + H2O
